Organism: Homo sapiens
Source: CPAD, pathway category

Members (7):
- CD74, HIF1A, IL32, NOX1, ROS1, TUFT1, VHL

Category: HIF-1 signaling pathway